uroporphyrinogen-III synthase
Rhea reaction RHEA:18965

Enzyme classification: EC 4.2.1.75, uroporphyrinogen-III synthase
Equation: hydroxymethylbilane = uroporphyrinogen III + H2O
Left side:
- hydroxymethylbilane [preuroporphyrinogen(8−)]: CHEBI:57845; formula C40H38N4O17, charge -8; SMILES O=C([O-])CCc1c[nH]c(Cc2[nH]c(Cc3[nH]c(Cc4[nH]c(CO)c(CC(=O)[O-])c4CCC(=O)[O-])c(CC(=O)[O-])c3CCC(=O)[O-])c(CC(=O)[O-])c2CCC(=O)[O-])c1CC(=O)[O-]
Right side:
- uroporphyrinogen III [uroporphyrinogen III(8−)]: CHEBI:57308; formula C40H36N4O16, charge -8; SMILES O=C([O-])CCc1c2[nH]c(c1CC(=O)[O-])Cc1[nH]c(c(CC(=O)[O-])c1CCC(=O)[O-])Cc1[nH]c(c(CC(=O)[O-])c1CCC(=O)[O-])Cc1[nH]c(c(CCC(=O)[O-])c1CC(=O)[O-])C2
- H2O [water]: CHEBI:15377; formula H2O, charge 0; SMILES O
Reaction SMILES (left to right): O=C([O-])CCC1=CNC(CC2=C(CCC(=O)[O-])C(CC(=O)[O-])=C(CC3=C(CCC(=O)[O-])C(CC(=O)[O-])=C(CC4=C(CCC(=O)[O-])C(CC(=O)[O-])=C(CO)N4)N3)N2)=C1CC(=O)[O-]>>O=C([O-])CCC1=C2CC3=C(CCC(=O)[O-])C(CC(=O)[O-])=C(CC4=C(CC(=O)[O-])C(CCC(=O)[O-])=C(CC5=C(CC(=O)[O-])C(CCC(=O)[O-])=C(CC(=C1CC(=O)[O-])N2)N5)N4)N3.[H]O[H]
Status: approved, chemically balanced.
Gene Ontology function: GO:0004852 uroporphyrinogen-III synthase activity
Cross-references: M-CSA M0204; Reactome R-HSA-189488.3; KEGG R03165; EcoCyc UROGENIIISYN-RXN; MetaCyc UROGENIIISYN-RXN

Enzymes curated in Swiss-Prot (18 proteins, 18 organisms):
- Arabidopsis thaliana (Mouse-ear cress): UROS, Uroporphyrinogen-III synthase, chloroplastic (O48721; experimental; PMID:18042043)
- Homo sapiens (Human): UROS, Uroporphyrinogen-III synthase (P10746; experimental; PMID:11689424, PMID:18004775)
- Archaeoglobus fulgidus (strain ATCC 49558 / DSM 4304 / JCM 9628 / NBRC 100126 / VC-16): AF_0116, Putative uroporphyrinogen-III synthase (O30120)
- Bacillus subtilis (strain 168): hemD, Uroporphyrinogen-III synthase (P21248)
- Chlorobaculum parvum (strain DSM 263 / NCIMB 8327) (Chlorobium vibrioforme subsp. thiosulfatophilum): hemD, Uroporphyrinogen-III synthase (Q59335)
- Chlorobaculum tepidum (strain ATCC 49652 / DSM 12025 / NBRC 103806 / TLS) (Chlorobium tepidum): hemD, Uroporphyrinogen-III synthase (Q8KCJ3)
- Escherichia coli (strain K12): hemD, Uroporphyrinogen-III synthase (P09126)
- Methanocaldococcus jannaschii (strain ATCC 43067 / DSM 2661 / JAL-1 / JCM 10045 / NBRC 100440) (Methanococcus jannaschii): hemD, Putative uroporphyrinogen-III synthase (Q58401)
- Methanothermobacter thermautotrophicus (strain ATCC 29096 / DSM 1053 / JCM 10044 / NBRC 100330 / Delta H) (Methanobacterium thermoautotrophicum): hemD, Putative uroporphyrinogen-III synthase (O26268)
- Mus musculus (Mouse): Uros, Uroporphyrinogen-III synthase (P51163; curator inference; PMID:7607680)
- Oryza sativa subsp. japonica (Rice): UROS, Uroporphyrinogen-III synthase, chloroplastic (Q10QR9)
- Proteus mirabilis: hemD, Uroporphyrinogen-III synthase (Q59683)
- Pseudomonas aeruginosa (strain ATCC 15692 / DSM 22644 / CIP 104116 / JCM 14847 / LMG 12228 / 1C / PRS 101 / PAO1): hemD, Uroporphyrinogen-III synthase (P48246)
- Ruminiclostridium josui (Clostridium josui): hemD, Porphyrin biosynthesis protein HemD (Q59294)
- Saccharomyces cerevisiae (strain ATCC 204508 / S288c) (Baker's yeast): HEM4, Uroporphyrinogen-III synthase (P06174; physiological direction left-to-right; curator inference; PMID:7597845)
- Salmonella typhimurium (strain LT2 / SGSC1412 / ATCC 700720): hemD, Uroporphyrinogen-III synthase (Q9L6Q3)
- Schizosaccharomyces pombe (strain 972 / ATCC 24843) (Fission yeast): ups1, Uroporphyrinogen-III synthase (P87214)
- Synechococcus elongatus (strain ATCC 33912 / PCC 7942 / FACHB-805) (Anacystis nidulans R2): hemD, Uroporphyrinogen-III synthase (P42452)

Literature: PMID:13680202, PMID:3805019, PMID:6769048, PMID:11689424, PMID:12196144
